A mathematical model

Compartments: Insulin_signaling (size 1)

Species
- proIR_complex: initial 46.2223
- IR_complex: initial 46.2223
- p2IR_complex: initial 0
- p1p2IR_complex: initial 0
- p1IR_complex: initial 0
- pAKT: initial 0
- AKT: initial 4.33812
- pGSK3b: initial 0
- GSK3b: initial 10.5641
- pmTOR: initial 0
- mTOR: initial 0.09592
- pS6K: initial 0
- S6K: initial 2.77699
- pX: initial 0
- X: initial 14.9913
- pFOX01: initial 0
- FOX01: initial 0.43571
- G6Pase: initial 38.5403
- phi_2: initial 0
- phi_3: initial 0
- insulin: initial 1
- phi_1: initial 0
- phi_4: initial 0

Reactions
1. IR_complex_synthesis: proIR_complex <=> IR_complex
   modifiers: proIR_complex, IR_complex
   rate = k1 * proIR_complex - k1 * IR_complex
   with k1 = 0.0478
2. insulin+IR_complex: IR_complex + insulin <=> p1IR_complex
   modifiers: IR_complex, insulin, p1IR_complex
   rate = k1 * IR_complex * insulin - k2 * p1IR_complex
   with k1 = 7.78161, k2 = 1.61148
3. p1IR_complex_degradation: p1IR_complex => phi_1
   modifier: p1IR_complex
   rate = k1 * p1IR_complex
   with k1 = 0.00792
4. p1IR_complex_phosphorylation: p1IR_complex + pmTOR => p1p2IR_complex + pmTOR
   modifiers: p1IR_complex, pmTOR
   rate = k1 * p1IR_complex * pmTOR
   with k1 = 4e-05
5. p1p2IR_complex_dephosphorylation: p1p2IR_complex => p1IR_complex
   modifier: p1p2IR_complex
   rate = k1 * p1p2IR_complex
   with k1 = 0.28443
6. p1p2IR_complex_degradation: p1p2IR_complex => phi_3
   modifier: p1p2IR_complex
   rate = k1 * p1p2IR_complex
   with k1 = 0.0949
7. p2IR_complex_dephosphorylation: p2IR_complex => IR_complex
   modifier: p2IR_complex
   rate = k1 * p2IR_complex
   with k1 = 1e-05
8. IR_complex_phosphorylation: IR_complex + pmTOR => p2IR_complex + pmTOR
   modifiers: IR_complex, pmTOR
   rate = k1 * IR_complex * pmTOR
   with k1 = 9.93311
9. p2IR_complex_degradation: p2IR_complex => phi_2
   modifier: p2IR_complex
   rate = k1 * p2IR_complex
   with k1 = 1e-05
10. insulin+p2IR_complex: insulin + p2IR_complex <=> p1p2IR_complex
   modifiers: insulin, p2IR_complex, p1p2IR_complex
   rate = k1 * insulin * p2IR_complex - k2 * p1p2IR_complex
   with k1 = 0.36303, k2 = 0.40813
11. AKT_phosphorylation: p1IR_complex + AKT => p1IR_complex + pAKT
   modifiers: p1IR_complex, AKT
   rate = k1 * p1IR_complex * AKT
   with k1 = 0.0092
12. pAKT_dephosphorylation: pAKT => AKT
   modifier: pAKT
   rate = k1 * pAKT
   with k1 = 7.70619
13. mTOR_phosphorylation: mTOR + pAKT => pmTOR + pAKT
   modifiers: mTOR, pAKT
   rate = k1 * mTOR * pAKT
   with k1 = 0.41968
14. pmTOR_dephosphorylation: pmTOR => mTOR
   modifier: pmTOR
   rate = k1 * pmTOR
   with k1 = 0.12433
15. X_phosphorylation: pmTOR + X => pmTOR + pX
   modifiers: pmTOR, X
   rate = k1 * pmTOR * X
   with k1 = 0.00105
16. S6K_phosphorylation: pmTOR + S6K => pmTOR + pS6K
   modifiers: pmTOR, S6K
   rate = k1 * pmTOR * S6K
   with k1 = 0.00752
17. pS6K_dephosphorylation: pX + pS6K => pX + S6K
   modifiers: pX, pS6K
   rate = k1 * pX * pS6K
   with k1 = 1.95498
18. pX_dephosphorylation: pX => X
   modifier: pX
   rate = k1 * pX
   with k1 = 0.00146
19. GSK3b_phosphorylation: pAKT + GSK3b => pAKT + pGSK3b
   modifiers: pAKT, GSK3b
   rate = k1 * pAKT * GSK3b
   with k1 = 2.97538
20. pGSK3b_dephosphorylation: pGSK3b => GSK3b
   modifier: pGSK3b
   rate = k1 * pGSK3b
   with k1 = 0.9246
21. FOX01_phosphorylation: pAKT + FOX01 => pAKT + pFOX01
   modifiers: pAKT, FOX01
   rate = k1 * pAKT * FOX01
   with k1 = 4.59698
22. pFOX01_dephosphorylation: pFOX01 => FOX01
   modifier: pFOX01
   rate = k1 * pFOX01
   with k1 = 0.15172
23. G6Pase_degradation: G6Pase => phi_4
   modifier: G6Pase
   rate = k1 * G6Pase
   with k1 = 0.05496
24. G6Pase_synthesis: FOX01 => FOX01 + G6Pase
   modifier: FOX01
   rate = k1 * FOX01
   with k1 = 4.86146

This is Kubota2012_InsulinAction_AKTpathway (BioModels MODEL1204060000).

Publication: PMID 22633957

This model is from the article:
Temporal Coding of Insulin Action through Multiplexing of the AKT Pathway.
Kubota H, Noguchi R, Toyoshima Y, Ozaki Y, Uda S, Watanabe K, Ogawa W, Kuroda S. Mol Cell. 2012 Jun 29;46(6):820-32. 22633957 ,
Abstract:
One of the unique characteristics of cellular signaling pathways is that a common signaling pathway can selectively regulate multiple cellular functions of a hormone; however, this selective downstream control through a common signaling pathway is poorly understood. Here we show that the insulin-dependent AKT pathway uses temporal patterns multiplexing for selective regulation of downstream molecules. Pulse and sustained insulin stimulations were simultaneously encoded into transient and sustained AKT phosphorylation, respectively. The downstream molecules, including ribosomal protein S6 kinase (S6K), glucose-6-phosphatase (G6Pase), and glycogen synthase kinase-3β (GSK3β) selectively decoded transient, sustained, and both transient and sustained AKT phosphorylation, respectively. Selective downstream decoding is mediated by the molecules' network structures and kinetics. Our results demonstrate that the AKT pathway can multiplex distinct patterns of blood insulin, such as pulse-like additional and sustained-like basal secretions, and the downstream molecules selectively decode secretion patterns of insulin.
Note: Created by The MathWorks, Inc. SimBiology tool, Version 3.3